ERK1 and coiled‐coil and C2 domain containing 1A (CC2D1A) signaling pathways converge in cAMP response element‐binding protein (CREB) activation to enhance learning and memory processes
Molecular causes of sex‐specific deficits in rodent models of neurodevelopmental disorders. Adele Mossa, et al. J Neurosci Res. 2021 Jan;99(1):37-56. PMC7754327, F3

ERK1 and coiled‐coil and C2 domain containing 1A (CC2D1A) signaling pathways converge in cAMP response element‐binding protein (CREB) activation to enhance learning and memory processes. ERK1 activity is modulated both positively and negatively by multiple kinases and phosphatase. Here, we show ERK1 phosphorylation by MAPK/ERK kinase (MEK) and ERK1 dephosphorylation by striatum‐enriched protein‐tyrosine phosphatase (StEP), specifically at the striatum, as possible pathway involved in reward learning process. StEP activity is, in turn, phosphorylated by protein kinase A (PKA) and dephosphorylated by Protein phosphatase 1 (PP1). CC2D1A binds and regulates phosphodiesterase 4D (PDE4D) activity resulting in cyclic AMP (cAMP) degradation, and in PKA and CREB activation in the hippocampus

Candidate Homo sapiens genes, from OCR of the figure and alias matching: PDE4D, MFAP1, CC2D1A, CAMP, PTPN5, PRKACG, PRKAR1A, PRKAR2A, PRKAR2B, PRKACA, PRKACB, PRKAR1B, PPL, ATF2, CREB5, CREB3, CREB3L3, ATF1, CREB1, CREM, CREB3L2, CREB3L1, CREB3L4, MAP2K1, MAP2K2, MAPK3
